Secondary metabolite biosynthesis in Chaetomium globosum (strain ATCC 6205 / CBS 148.51 / DSM 1962 / NBRC 6347 / NRRL 1970) (Soil fungus) (part 2 of 2)

Class: Secondary metabolite biosynthesis

Member: Short-chain dehydrogenase ccdN, gene ccdN, UniProt Q2GPS5, EC 1.1.1.-
  Function: Short-chain dehydrogenase; part of the gene cluster that mediates the biosynthesis of cochliodone A, a dimerized azaphilone (PubMed:40111931). Within the pathway, ccdN takes part in the first steps that generate the pyranoquinone intermediate by reducing the C11 carbonyl of the first benzaldehyde intermediate to an alcohol (PubMed:40111931). The pathway begins with the NR-PKS ccdL, the short-chain dehydrogenase ccdN, and the FAD-dependent monooxygenase ccdF that work in sequence to generate the pyranoquinone intermediate of the pathway. CcdL produces a benzaldehyde intermediate from the condensation of 5 malonyl-CoA units and one methylation, ccdN reduces the C11 carbonyl to an alcohol and ccdF completes the azaphilone core formation. The acetyltransferases ccdC, the acetate lyase ccdG and the trans-enoyl reductase ccdH then work in sequence to fully reduce the C10 position. CcdC is responsible for the acetylation of the C10/C11 alcohol formed earlier by ccdN and kept unmodified during the azaphilone core formation by ccdF, ccdG then performs the elimination of the C10 acetate group to generate the C9-C10 olefin, and ccdH eliminates the olefin to effect a full reduction of the polyketide backbone at C10. The O-acyltransferase ccdM is then responsible for the O-acetylation at C7 of the azaphilone core. CcdB might be responsible for the formation of the spiroacetal group. The remaining enzymes ccdO, ccdJ and ccdE catalyze the final steps of the biosynthesis of dimeric cochliodones. The enoyl reductase ccdO performs the reduction of the C1-C8a olefin to generate the enol necessary for dimerization, the multicopper oxidase ccdJ is responsible for the dimerization reaction that results in the formation of cochliodones from azaphilone monomers, and lastly, the FAD-dependent oxidase ccdE catalyzes the elimination of the enol to stabilize the compound for the generation of cochliodone A (Probable).
  Evidence for the pathway: experimental (PMID:40111931)
Member: Dehydrogenase ccdO, gene ccdO, UniProt Q2GPS4, EC 1.-.-.-
  Function: Dehydrogenase; part of the gene cluster that mediates the biosynthesis of cochliodone A, a dimerized azaphilone (PubMed:23941144, PubMed:40111931). Within the pathway, ccdO takes part in the final dimerization steps and more specifically performs the reduction of the C1-C8a olefin to generate the enol necessary for dimerization (PubMed:40111931). The pathway begins with the NR-PKS ccdL, the short-chain dehydrogenase ccdN, and the FAD-dependent monooxygenase ccdF that work in sequence to generate the pyranoquinone intermediate of the pathway. CcdL produces a benzaldehyde intermediate from the condensation of 5 malonyl-CoA units and one methylation, ccdN reduces the C11 carbonyl to an alcohol and ccdF completes the azaphilone core formation. The acetyltransferases ccdC, the acetate lyase ccdG and the trans-enoyl reductase ccdH then work in sequence to fully reduce the C10 position. CcdC is responsible for the acetylation of the C10/C11 alcohol formed earlier by ccdN and kept unmodified during the azaphilone core formation by ccdF, ccdG then performs the elimination of the C10 acetate group to generate the C9-C10 olefin, and ccdH eliminates the olefin to effect a full reduction of the polyketide backbone at C10. The O-acyltransferase ccdM is then responsible for the O-acetylation at C7 of the azaphilone core. CcdB might be responsible for the formation of the spiroacetal group. The remaining enzymes ccdO, ccdJ and ccdE catalyze the final steps of the biosynthesis of dimeric cochliodones. The enoyl reductase ccdO performs the reduction of the C1-C8a olefin to generate the enol necessary for dimerization, the multicopper oxidase ccdJ is responsible for the dimerization reaction that results in the formation of cochliodones from azaphilone monomers, and lastly, the FAD-dependent oxidase ccdE catalyzes the elimination of the enol to stabilize the compound for the generation of cochliodone A (Probable).
  Evidence for the pathway: experimental (PMID:40111931)
Member: Diels-Alderase cghA, gene cghA, UniProt Q2HBN6, EC 5.5.1.-
  (2S)-3-[(2S)-3,5-dioxo-4-[(2E,4R,6R,8E,10E,12E)-4,6,12-trimethyltetradeca-2,8,10,12-tetraenoyl]pyrrolidin-2-yl]-2-hydroxy-2-methylpropanoate => sch 210972 [RHEA:67268] PMID:26360642
  Evidence for the pathway: experimental (PMID:26360642)
Member: 4-hydroxy-4-methyl-2-oxoglutarate aldolase cghB, gene cghB, UniProt Q2HBN5, EC 4.1.3.17
  2 pyruvate => 4-hydroxy-4-methyl-2-oxoglutarate [RHEA:22748] PMID:26360642
  Cofactors: Co(2+), Mn(2+), Zn(2+), Fe(2+), Mg(2+)
  Evidence for the pathway: experimental (PMID:26360642)
Member: Trans-enoyl reductase cghC, gene cghC, UniProt Q2HBN4, EC 1.-.-.-
  (2S,4S)-4-hydroxy-4-methylglutamate + 8 malonyl-CoA + 3 S-adenosyl-L-methionine + 8 NADPH + ATP + 11 H(+) => (2S)-3-[(2S)-3,5-dioxo-4-[(2E,4R,6R,8E,10E,12E)-4,6,12-trimethyltetradeca-2,8,10,12-tetraenoyl]pyrrolidin-2-yl]-2-hydroxy-2-methylpropanoate + AMP + 3 S-adenosyl-L-homocysteine + 8 CO2 + diphosphate + 8 NADP(+) + 8 CoA + 6 H2O [RHEA:67264] PMID:26360642
  Function: Trans-enoyl reductase; part of the gene cluster that mediates the biosynthesis of the tetramic acid Sch210972, a potential anti-HIV fungal natural product that contains a decalin core (PubMed:26360642). The PKS module of cghG together with the enoylreductase cghC catalyze the formation of the polyketide unit which is then conjugated to 4-hydroxyl-4-methyl glutamate (HMG) by the condensation domain of the cghG NRPS module (PubMed:26360642). One unique structural feature of Sch210972 is the tetramic acid motif proposed to be derived from the non-proteinogenic amino acid HMG, by a Dieckmann-type condensation catalyzed by the reductase domain of cghG (PubMed:26360642). The aldolase cghB catalyzes the aldol condensation of 2 molecules of pyruvic acid to yield the intermediate 4-hydroxyl-4-methyl-2-oxoglutarate (HMOG), which can then be stereoselectively transaminated by an unidentified enzyme to form HMG (PubMed:26360642). The Diels-Alderase cghA then uses the Dieckmann product released by cghG as substrate and catalyzes the Diels-Alder cycloaddition to form the decalin ring of Sch210972 (PubMed:26360642). CghA also suppresses the nonenzymatic formation of the alternative stereoisomer (PubMed:26360642).
  Evidence for the pathway: experimental (PMID:26360642)
Member: Sch210972 biosynthesis cluster protein E, gene cghE, UniProt Q2HBN2
  Function: Part of the gene cluster that mediates the biosynthesis of the tetramic acid Sch210972, a potential anti-HIV fungal natural product that contains a decalin core (PubMed:26360642). The PKS module of cghG together with the enoylreductase cghC catalyze the formation of the polyketide unit which is then conjugated to 4-hydroxyl-4-methyl glutamate (HMG) by the condensation domain of the cghG NRPS module (PubMed:26360642). One unique structural feature of Sch210972 is the tetramic acid motif proposed to be derived from the non-proteinogenic amino acid HMG, by a Dieckmann-type condensation catalyzed by the reductase domain of cghG (PubMed:26360642). The aldolase cghB catalyzes the aldol condensation of 2 molecules of pyruvic acid to yield the intermediate 4-hydroxyl-4-methyl-2-oxoglutarate (HMOG), which can then be stereoselectively transaminated by an unidentified enzyme to form HMG (PubMed:26360642). The Diels-Alderase cghA then uses the Dieckmann product released by cghG as substrate and catalyzes the Diels-Alder cycloaddition to form the decalin ring of Sch210972 (PubMed:26360642). CghA also suppresses the nonenzymatic formation of the alternative stereoisomer (PubMed:26360642).
  Evidence for the pathway: curator inference (PMID:26360642)
Member: Hybrid PKS-NRPS synthetase cghG, gene cghG, UniProt Q2HBN0, EC 2.3.1.-, 6.3.2.-
  (2S,4S)-4-hydroxy-4-methylglutamate + 8 malonyl-CoA + 3 S-adenosyl-L-methionine + 8 NADPH + ATP + 11 H(+) => (2S)-3-[(2S)-3,5-dioxo-4-[(2E,4R,6R,8E,10E,12E)-4,6,12-trimethyltetradeca-2,8,10,12-tetraenoyl]pyrrolidin-2-yl]-2-hydroxy-2-methylpropanoate + AMP + 3 S-adenosyl-L-homocysteine + 8 CO2 + diphosphate + 8 NADP(+) + 8 CoA + 6 H2O [RHEA:67264] PMID:26360642
  Evidence for the pathway: experimental (PMID:26360642)
Member: PKS-NRPS hybrid synthetase cheA, gene cheA, UniProt Q2HEW5, EC 2.3.1.-, 6.3.2.-
  Function: PKS-NRPS hybrid synthetase; part of the gene cluster that mediates the biosynthesis of chaetoglobosin A which has a unique inhibitory activity against actin polymerization in mammalian cells (PubMed:23611317, PubMed:33622536). Chaetoglobosin A and its intermediates are involved in the morphological differentiation of C.globosum (PubMed:33622536). The first step of the pathway is the synthesis of prochaetoglobosin I via condensation of one acetyl-CoA, 8 malonyl-CoA, and a L-tryptophan molecule by the PKS-NRPS hybrid synthetase cheA, followed by reduction of backbone double bond to install desired geometry by the enoyl reductase cheB (PubMed:23611317). Further multiple oxidation steps performed by the cytochrome P450 monooxygenases cheE and cheG, as well as by the FAD-linked oxidoreductase cheF, lead to the formation of chaetoglobosin A (PubMed:23611317). Depending on the order of action of these reductases, distinct intermediates can be identified (PubMed:23611317). Within the pathway, the cytochrome P450 monooxygenase cheE catalyzes a stereospecific epoxidation on prochaetoglobosin I, cytoglobosin D, and chaetoglobosin J intermediates (PubMed:23611317). The FAD-linked oxidoreductase cheF performs dehydrogenation of the C-20 hydroxyl groups in the 20-dihyrochaetoglobosin A and cytoglobosin D intermediates (PubMed:23611317). Finally, the cytochrome P450 monooxygenase cheG can catalyze the stereospecific dihydroxylation of prochaetoglobosin I and prochaetoglobosin IV at C-19 and C-20, respectively (PubMed:23611317). The Diels-Alderase cheD may play a role in the post-PKS-NRPS biosynthetic steps catalyzing Diels-Alder cyclization (Probable).
  Evidence for the pathway: experimental (PMID:23611317)
Member: Enoyl reductase cheB, gene cheB, UniProt Q2HEW4, EC 1.-.-.-
  Cofactors: heme
  Function: Enoyl reductase; part of the gene cluster that mediates the biosynthesis of chaetoglobosin A which has a unique inhibitory activity against actin polymerization in mammalian cells (PubMed:23611317, PubMed:33622536). Chaetoglobosin A and its intermediates are involved in the morphological differentiation of C.globosum (PubMed:33622536). The first step of the pathway is the synthesis of prochaetoglobosin I via condensation of one acetyl-CoA, 8 malonyl-CoA, and a L-tryptophan molecule by the PKS-NRPS hybrid synthetase cheA, followed by reduction of backbone double bond to install desired geometry by the enoyl reductase cheB (PubMed:23611317). Further multiple oxidation steps performed by the cytochrome P450 monooxygenases cheE and cheG, as well as by the FAD-linked oxidoreductase cheF, lead to the formation of chaetoglobosin A (PubMed:23611317). Depending on the order of action of these reductases, distinct intermediates can be identified (PubMed:23611317). Within the pathway, the cytochrome P450 monooxygenase cheE catalyzes a stereospecific epoxidation on prochaetoglobosin I, cytoglobosin D, and chaetoglobosin J intermediates (PubMed:23611317). The FAD-linked oxidoreductase cheF performs dehydrogenation of the C-20 hydroxyl groups in the 20-dihyrochaetoglobosin A and cytoglobosin D intermediates (PubMed:23611317). Finally, the cytochrome P450 monooxygenase cheG can catalyze the stereospecific dihydroxylation of prochaetoglobosin I and prochaetoglobosin IV at C-19 and C-20, respectively (PubMed:23611317). The Diels-Alderase cheD may play a role in the post-PKS-NRPS biosynthetic steps catalyzing Diels-Alder cyclization (Probable).
  Evidence for the pathway: experimental (PMID:23611317)
Member: Diels-Alderase cheD, gene cheD, UniProt Q2HEW3, EC 5.5.1.-
  Function: Diels-Alderase; part of the gene cluster that mediates the biosynthesis of chaetoglobosin A which has a unique inhibitory activity against actin polymerization in mammalian cells (PubMed:23611317, PubMed:33622536). Chaetoglobosin A and its intermediates are involved in the morphological differentiation of C.globosum (PubMed:33622536). The first step of the pathway is the synthesis of prochaetoglobosin I via condensation of one acetyl-CoA, 8 malonyl-CoA, and a L-tryptophan molecule by the PKS-NRPS hybrid synthetase cheA, followed by reduction of backbone double bond to install desired geometry by the enoyl reductase cheB (PubMed:23611317). Further multiple oxidation steps performed by the cytochrome P450 monooxygenases cheE and cheG, as well as by the FAD-linked oxidoreductase cheF, lead to the formation of chaetoglobosin A (PubMed:23611317). Depending on the order of action of these reductases, distinct intermediates can be identified (PubMed:23611317). Within the pathway, the cytochrome P450 monooxygenase cheE catalyzes a stereospecific epoxidation on prochaetoglobosin I, cytoglobosin D, and chaetoglobosin J intermediates (PubMed:23611317). The FAD-linked oxidoreductase cheF performs dehydrogenation of the C-20 hydroxyl groups in the 20-dihyrochaetoglobosin A and cytoglobosin D intermediates (PubMed:23611317). Finally, the cytochrome P450 monooxygenase cheG can catalyze the stereospecific dihydroxylation of prochaetoglobosin I and prochaetoglobosin IV at C-19 and C-20, respectively (PubMed:23611317). The Diels-Alderase cheD may play a role in the post-PKS-NRPS biosynthetic steps catalyzing Diels-Alder cyclization (Probable).
  Evidence for the pathway: experimental (PMID:33622536)
Member: Cytochrome P450 monooxygenase cheE, gene cheE, UniProt P0CU31, EC 1.-.-.-
  Cofactors: heme
  Location: Membrane; Single-pass membrane protein
  Function: Cytochrome P450 monooxygenase; part of the gene cluster that mediates the biosynthesis of chaetoglobosin A which has a unique inhibitory activity against actin polymerization in mammalian cells (PubMed:23611317, PubMed:33622536). Chaetoglobosin A and its intermediates are involved in the morphological differentiation of C.globosum (PubMed:33622536). The first step of the pathway is the synthesis of prochaetoglobosin I via condensation of one acetyl-CoA, 8 malonyl-CoA, and a L-tryptophan molecule by the PKS-NRPS hybrid synthetase cheA, followed by reduction of backbone double bond to install desired geometry by the enoyl reductase cheB (PubMed:23611317). Further multiple oxidation steps performed by the cytochrome P450 monooxygenases cheE and cheG, as well as by the FAD-linked oxidoreductase cheF, lead to the formation of chaetoglobosin A (PubMed:23611317). Depending on the order of action of these reductases, distinct intermediates can be identified (PubMed:23611317). Within the pathway, the cytochrome P450 monooxygenase cheE catalyzes a stereospecific epoxidation on prochaetoglobosin I, cytoglobosin D, and chaetoglobosin J intermediates (PubMed:23611317). The FAD-linked oxidoreductase cheF performs dehydrogenation of the C-20 hydroxyl groups in the 20-dihyrochaetoglobosin A and cytoglobosin D intermediates (PubMed:23611317). Finally, the cytochrome P450 monooxygenase cheG can catalyze the stereospecific dihydroxylation of prochaetoglobosin I and prochaetoglobosin IV at C-19 and C-20, respectively (PubMed:23611317). The Diels-Alderase cheD may play a role in the post-PKS-NRPS biosynthetic steps catalyzing Diels-Alder cyclization (Probable).
  Evidence for the pathway: experimental (PMID:23611317)
Member: FAD-linked oxidoreductase cheF, gene cheF, UniProt P0CU32, EC 1.-.-.-
  Cofactors: FAD
  Function: FAD-linked oxidoreductase; part of the gene cluster that mediates the biosynthesis of chaetoglobosin A which has a unique inhibitory activity against actin polymerization in mammalian cells (PubMed:23611317, PubMed:33622536). Chaetoglobosin A and its intermediates are involved in the morphological differentiation of C.globosum (PubMed:33622536). The first step of the pathway is the synthesis of prochaetoglobosin I via condensation of one acetyl-CoA, 8 malonyl-CoA, and a L-tryptophan molecule by the PKS-NRPS hybrid synthetase cheA, followed by reduction of backbone double bond to install desired geometry by the enoyl reductase cheB (PubMed:23611317). Further multiple oxidation steps performed by the cytochrome P450 monooxygenases cheE and cheG, as well as by the FAD-linked oxidoreductase cheF, lead to the formation of chaetoglobosin A (PubMed:23611317). Depending on the order of action of these reductases, distinct intermediates can be identified (PubMed:23611317). Within the pathway, the cytochrome P450 monooxygenase cheE catalyzes a stereospecific epoxidation on prochaetoglobosin I, cytoglobosin D, and chaetoglobosin J intermediates (PubMed:23611317). The FAD-linked oxidoreductase cheF performs dehydrogenation of the C-20 hydroxyl groups in the 20-dihyrochaetoglobosin A and cytoglobosin D intermediates (PubMed:23611317). Finally, the cytochrome P450 monooxygenase cheG can catalyze the stereospecific dihydroxylation of prochaetoglobosin I and prochaetoglobosin IV at C-19 and C-20, respectively (PubMed:23611317). The Diels-Alderase cheD may play a role in the post-PKS-NRPS biosynthetic steps catalyzing Diels-Alder cyclization (Probable).
  Evidence for the pathway: experimental (PMID:23611317)
Member: Cytochrome P450 monooxygenase cheG, gene cheG, UniProt Q2HEW1, EC 1.-.-.-
  Cofactors: heme
  Location: Membrane; Single-pass membrane protein
  Function: Cytochrome P450 monooxygenase; part of the gene cluster that mediates the biosynthesis of chaetoglobosin A which has a unique inhibitory activity against actin polymerization in mammalian cells (PubMed:23611317, PubMed:33622536). Chaetoglobosin A and its intermediates are involved in the morphological differentiation of C.globosum (PubMed:33622536). The first step of the pathway is the synthesis of prochaetoglobosin I via condensation of one acetyl-CoA, 8 malonyl-CoA, and a L-tryptophan molecule by the PKS-NRPS hybrid synthetase cheA, followed by reduction of backbone double bond to install desired geometry by the enoyl reductase cheB (PubMed:23611317). Further multiple oxidation steps performed by the cytochrome P450 monooxygenases cheE and cheG, as well as by the FAD-linked oxidoreductase cheF, lead to the formation of chaetoglobosin A (PubMed:23611317). Depending on the order of action of these reductases, distinct intermediates can be identified (PubMed:23611317). Within the pathway, the cytochrome P450 monooxygenase cheE catalyzes a stereospecific epoxidation on prochaetoglobosin I, cytoglobosin D, and chaetoglobosin J intermediates (PubMed:23611317). The FAD-linked oxidoreductase cheF performs dehydrogenation of the C-20 hydroxyl groups in the 20-dihyrochaetoglobosin A and cytoglobosin D intermediates (PubMed:23611317). Finally, the cytochrome P450 monooxygenase cheG can catalyze the stereospecific dihydroxylation of prochaetoglobosin I and prochaetoglobosin IV at C-19 and C-20, respectively (PubMed:23611317). The Diels-Alderase cheD may play a role in the post-PKS-NRPS biosynthetic steps catalyzing Diels-Alder cyclization (Probable).
  Evidence for the pathway: experimental (PMID:23611317)
